Sclerotic chronic GVHD: you may WANT to block WNT
Sclerotic chronic GVHD: you may WANT to block WNT. Stephanie J. Lee. Blood. 2021 Apr 29;137(17):2284-2284. PMC8085478, F1

Zhang et al propose that aberrant canonical WNT signaling in cGVHD leads to fibrosis and is blocked by WNT pathway inhibitors.

Possible Homo sapiens genes, matched automatically to the figure's text: APC, LRP6, CTNNB1
